RPS6KA6 (Homo sapiens): relations recorded in PhosphoSitePlus

RPS6KA6 controls phosphorylation of EP300 [PMID 11020388, 11518699, 12379484, 15006641, 21940946, 22465714 and 6 more].